calcium propionate
Homo sapiens, Comparative Toxicogenomics Database, MeSH C514136

Interactions in context:
- BRCA1 exon mutant form affects the susceptibility to calcium propionate (PMID 31333813)

Effects on cell and tissue processes:
- BRCA1 exon mutant form promotes the reaction [calcium propionate results in increased negative regulation of superoxide dismutase activity], in Mammary Glands, Human, Cell Line, Tumor (PMID 31333813)
- calcium propionate results in increased negative regulation of superoxide dismutase activity, in Mammary Glands, Human, Cell Line, Tumor (PMID 31333813)
